MNXR103184: Pristcoa peroxisomal transport

Reaction: pristanoyl-CoA [side 1] = pristanoyl-CoA [side 2]
Mass and charge balanced. Transport between compartments.
Compounds:
- pristanoyl-CoA (MNXM1363884; chebi:77250), C40H68N7O17P3S, charge -4, SMILES CC(C)CCCC(C)CCCC(C)CCCC(C)C(=O)SCCNC(=O)CCNC(=O)[C@H](O)C(C)(C)COP(=O)([O-])OP(=O)([O-])OC[C@H]1O[C@@H](N2C=NC3=C2N=CN=C3N)[C@H](O)[C@@H]1OP(=O)([O-])[O-]

The same reaction in each source database:
- BiGG PRISTCOAtx (Pristcoa peroxisomal transport): Pristanoyl-CoA; 2,6,10,14-tetramethylpentadecanoyl-CoA [cytosol] = Pristanoyl-CoA; 2,6,10,14-tetramethylpentadecanoyl-CoA [peroxisome]
- VMH PRISTCOAtx: pristanoyl coa [peroxisome] => pristanoyl coa [cytosol]
